Hypergeometric distribution analysis of the enriched pathways of the 320 genes commonly differentially expressed between the aging brain and in human lesional microdissected neurovascular units (NVUs)
Common transcriptome, plasma molecules, and imaging signatures in the aging brain and a Mendelian neurovascular disease, cerebral cavernous malformation. Janne Koskimäki, et al. GeroScience. 2020 Oct;42(5):1351-1363. PMC7525636, F2

Hypergeometric distribution analysis of the enriched pathways of the 320 genes commonly differentially expressed between the aging brain and in human lesional microdissected neurovascular units (NVUs). The 320 common differentially expressed genes (DEGs) between the aging brain and cerebral cavernous malformations (CCMs) [|FC| ≥ 1.5; p < 0.05, false discovery rate (FDR) corrected] were organized into 27 pathway clusters, where 12 were enriched (p < 0.05). A comparison of the results of the hypergeometric distribution of the enriched pathways of the (1) common DEGs, (2) DEGs only identified in the aging brain (Supplementary Fig. ), and (3) DEGs only identified in human CCM NVUs (Supplementary Fig. ) suggest the immune response and extracellular matrix organization functions dysregulated in the aging brain are common with CCMs
